MNXR200659: reaction in the MetaNetX namespace

Reaction: an acyl-phosphate-[fatty acid-binding protein] + a saturated fatty acid = an acyl-[fatty acid-binding protein] + a saturated acyl phosphate
Not balanced or not checked.
Compounds:
- an acyl-phosphate-[fatty acid-binding protein] (MNXM1096751; metacycM:Acyl-PO4-FAKB)
- a saturated fatty acid (MNXM1136773; metacycM:Saturated-Fatty-Acids), CO2*, charge -1, SMILES [*]C(=O)[O-]
- an acyl-[fatty acid-binding protein] (MNXM1096804; metacycM:Fatty-Acid-FAKB)
- a saturated acyl phosphate (MNXM1563099; metacycM:Saturated-Acyl-Phosphates), CO5P*, charge -2, SMILES [*]C(=O)OP(=O)([O-])[O-]

The same reaction in each source database:
- MetaCyc RXN2PN2-3: an acyl-phosphate-[fatty acid-binding protein] + a saturated fatty acid => a saturated acyl phosphate + an acyl-[fatty acid-binding protein]
